DNA repair map: S PHASE CHECKPOINT
Atlas of Cancer Signalling Network. Organism: Homo sapiens.

The propagation of cell cycle is arrested by this checkpoint to ensure complete DNA replication. DNA damage may occur during the replication due to mistakes of nucleotides incorporation, recombination mistakes, stalled replication fork or external damage. The DNA repair machinery is active during this phase to remove singe and double strand breaks and resolve the stalled replication fork. This is the stage where HR is active for accurate double strand repair. PMID:17102137 PMID:17116885 PMID:17296725 PMID:19793801 PMID:17582221 PMID:18677104 ======== References ========

Reactions and influences:
1. RPA2 [Nucleus] => RPA2 {phosphorylated} [Nucleus] (catalysed by ATM {phosphorylated at S1981, phosphorylated at S367, phosphorylated at S1893, active} [Nucleus], ATR {phosphorylated, active} [Nucleus]; PMID 16731533)
2. NBS1 [Nucleus] => NBS1 {phosphorylated at S343} [Nucleus] (catalysed by ATR {phosphorylated, active} [Nucleus]; Phosphorylation of NBS1 by ATR in response to crosslink-activation of S phase checkpoint; PMID 15136767, 14988723)
3. MRE11 [Nucleus] + RAD50 [Nucleus] + NBS1 {phosphorylated at S343} [Nucleus] => MRE11*/NBS*/RAD50 (MRE11 {active}:RAD50:NBS1 {phosphorylated at S343}) [Nucleus] (association; MRN complex: Double strand breaks sensor. MRN complex association is a first event after the DNA damage.; PMID 16531125, 17303408)
4. ATM [Nucleus] => ATM {phosphorylated at S1981, phosphorylated at S367, phosphorylated at S1893, active} [Nucleus] (modulated by MRE11*/NBS*/RAD50 (MRE11 {active}:RAD50:NBS1 {phosphorylated at S343}) [Nucleus], ATM/H2AX*/MDC1/MRE11*/NBS*/RAD50 (MRE11:H2AFX {phosphorylated at S139, ubiquitinated}:ATM {phosphorylated at S1981, phosphorylated at S367, phosphorylated at S1893, active}:RAD50:MDC1 {phosphorylated}:NBS1 {phosphorylated at S343}) [Nucleus], PPP5C [Nucleus]; catalysed by ATM [Nucleus], CDK5 [Nucleus]; Auto-phosphorylation of ATM in response to DNA DSB: Amplification of ATM auto-phosphorylation by the complex ATM:MRNcomplex:H2AX:MDC1CDK5 phosphorylates and activates ATM; PMID 16332722, 17303408, 12556884, 16858402, 19151707)
5. ABL1 [Nucleus] => ABL1 {phosphorylated at S465, active} [Nucleus] (catalysed by ATM {phosphorylated at S1981, phosphorylated at S367, phosphorylated at S1893, active} [Nucleus]; PMID 19788416, 9168117, 11804596)
6. CHEK1 [Nucleus] => CHEK1 {phosphorylated, active} [Nucleus] (catalysed by ATM {phosphorylated at S1981, phosphorylated at S367, phosphorylated at S1893, active} [Nucleus], ATR {phosphorylated, active} [Nucleus], ATR {phosphorylated, active}:ATRIP [Nucleus], TOPBP1:ATRIP:ATR {phosphorylated, active}:RAD17 {phosphorylated}:CLSPN {phosphorylated} [Nucleus]; modulated by BRCA1 {phosphorylated at S988, phosphorylated at S1387, phosphorylated at S1423, phosphorylated at S1497, phosphorylated at S1524, active} [Nucleus]; PMID 15485915)
7. CHEK2 [Nucleus] => CHEK2 {phosphorylated, active} [Nucleus] (catalysed by ATM {phosphorylated at S1981, phosphorylated at S367, phosphorylated at S1893, active} [Nucleus], ATR {phosphorylated, active} [Nucleus], ATM/H2AX*/MDC1/MRE11*/NBS*/RAD50 (MRE11:H2AFX {phosphorylated at S139, ubiquitinated}:ATM {phosphorylated at S1981, phosphorylated at S367, phosphorylated at S1893, active}:RAD50:MDC1 {phosphorylated}:NBS1 {phosphorylated at S343}) [Nucleus])
8. S phase [Nucleus] => G2 phase [Nucleus] (several steps; inhibited by ATM {phosphorylated at S1981, phosphorylated at S367, phosphorylated at S1893, active} [Nucleus], ATR/FAAP24*/FANCM/HCLK2 (HCLK2:FAAP24:FANCM:ATR {phosphorylated, active}) [Nucleus], ATR/FANCD2/MRE11*/NBS*/RAD50A (ATR {phosphorylated, active}:FANCD2 {ubiquitinated at K561, phosphorylated}:RAD50:MRE11 {active}:NBS1 {phosphorylated at S343}) [Nucleus], ATM/SNM1B (SNM1B:ATM {phosphorylated at S1981, phosphorylated at S367, phosphorylated at S1893, active}) [Nucleus], HUS1/RAD1/RAD9*/RAD17/RFC (RFC:RAD17:RAD1:HUS1:RAD9) [Nucleus], PPP5C [Nucleus], ATM/H2AX*/MDC1/MRE11*/NBS*/RAD50 (MRE11:H2AFX {phosphorylated at S139, ubiquitinated}:ATM {phosphorylated at S1981, phosphorylated at S367, phosphorylated at S1893, active}:RAD50:MDC1 {phosphorylated}:NBS1 {phosphorylated at S343}) [Nucleus], ATRIP:RPA3:RPA2:RPA1:ATR {phosphorylated, active}:TIM1:TIPIN:CLSPN {phosphorylated}:CHEK1 {phosphorylated, active} [Nucleus], ATR/ATRIP/CHEK1/CLSPN/HCLK2 (ATRIP:ATR {phosphorylated, active}:HCLK2:CHEK1 {phosphorylated, active}:CLSPN {phosphorylated}) [Nucleus], ATR/ATRIP/CHEK1/PCNA/TIM1 (CHEK1 {phosphorylated, active}:ATR {phosphorylated, active}:TIM1:ATRIP:PCNA {ubiquitinated at K164}:CLSPN {phosphorylated}) [Nucleus]; catalysed by PCNA:CTIP [Nucleus], DNA replicarion [Nucleus]; For inhibition of S-checkpoint by ATM: For inhibition of S-checkpoint by HCLK2/FAAP24/ATR/FANKM complex: For interaction between SNM1B and ATM to mediate S-phase checkpoint in response to ICL (intra-chromatide lesion): Resected DNA is a triger for activating the S-phase checkpoint and moving from G1 to S to G2: For inhibition of S to G2 propagation and activation of S-phase checkpoint by complex PCNA:CtIP: ATR kinase activation mediated by MutSalpha and MutLalpha in response to cytotoxic O6-methylguanine adducts. O6-methylguanine adducts recognized by MutSalpha, MutLalpha and BER pathways performs the repair. ATR/ATRIP S phase arrest is activated: For role of TIM1*/TIPIN in S-phase checkpoint, stalled replication forks stabilisation and DNA repair during S-phase: For inhibition of S-phase by ATR/ATRIP/CHEK1/CLSPN/HCLK2* complex: For ATR/ATRIP/CHEK1/Tim* S-phase checkpoint Formation of the complex for crosslink-activation of S phase checkpoint. FA core complex activates the reaction to stop S-phase propagaton:; PMID 15175241, 12086603, 19282663, 19622404, 18995830, 18469862, 20051983, 16805667, 19342888, 16713580, 17102137, 17116885, 17296725, 19793801, 17582221, 17384638, 15798197, 14988723, 15136767)
9. MDC1 [Nucleus] => MDC1 {phosphorylated} [Nucleus] (catalysed by ATM {phosphorylated at S1981, phosphorylated at S367, phosphorylated at S1893, active} [Nucleus]; PMID 18006705, 18583988)
10. BRCA1 [Nucleus] => BRCA1 {phosphorylated at S988, phosphorylated at S1387, phosphorylated at S1423, phosphorylated at S1497, phosphorylated at S1524, active} [Nucleus] (catalysed by ATR {phosphorylated, active} [Nucleus], ATM {phosphorylated at S1981, phosphorylated at S367, phosphorylated at S1893, active} [Nucleus], CHEK2 {phosphorylated, active} [Nucleus])
11. PARP1 [Nucleus] => PARP1 {phosphorylated} [Nucleus] (catalysed by ATR {phosphorylated, active} [Nucleus], ATM {phosphorylated at S1981, phosphorylated at S367, phosphorylated at S1893, active} [Nucleus])
12. SMC1 [Nucleus] => SMC1 {phosphorylated at S957, phosphorylated at S966} [Nucleus] (catalysed by ATM {phosphorylated at S1981, phosphorylated at S367, phosphorylated at S1893, active} [Nucleus], ATR {phosphorylated, active} [Nucleus])
13. SMC3 [Nucleus] => SMC3 {phosphorylated at S1083} [Nucleus] (catalysed by ATM {phosphorylated at S1981, phosphorylated at S367, phosphorylated at S1893, active} [Nucleus], ATR {phosphorylated, active} [Nucleus])
14. PARP2 [Nucleus] => PARP2 {phosphorylated} [Nucleus] (catalysed by ATR {phosphorylated, active} [Nucleus], ATM {phosphorylated at S1981, phosphorylated at S367, phosphorylated at S1893, active} [Nucleus])
15. RAD9 [Nucleus] => RAD9 {phosphorylated} [Nucleus] (catalysed by PRKCD [Nucleus], ABL1 {phosphorylated at S465, active} [Nucleus]; PMID 12709442, 12628935, 11971963)
16. RAD1 [Nucleus] + RAD9 {phosphorylated} [Nucleus] + HUS1 [Nucleus] => HUS1/RAD1/RAD9 (RAD1:HUS1:RAD9 {phosphorylated}) [Nucleus] (association; catalysed by RPA3:ATRIP:ATR {phosphorylated, active}:RPA2:RPA1:CLSPN {phosphorylated} [Nucleus])
17. HUS1/RAD1/RAD9 (RAD1:HUS1:RAD9 {phosphorylated}) [Nucleus] + RAD17 [Nucleus] => HUS1/RAD1/RAD9*/RAD17/RFC (RFC:RAD17:RAD1:HUS1:RAD9) [Nucleus] (association; catalysed by RPA3:ATRIP:ATR {phosphorylated, active}:RPA2:RPA1:CLSPN {phosphorylated} [Nucleus]; PMID 10884395)
18. RPA3:ATRIP:ATR {phosphorylated, active}:RPA2:RPA1:CLSPN {phosphorylated} [Nucleus] + TIPIN [Nucleus] + TIM1 [Nucleus] + CHEK1 {phosphorylated, active} [Nucleus] => ATRIP:RPA3:RPA2:RPA1:ATR {phosphorylated, active}:TIM1:TIPIN:CLSPN {phosphorylated}:CHEK1 {phosphorylated, active} [Nucleus] (association; requires HUS1/RAD1/RAD9*/RAD17/RFC (RFC:RAD17:RAD1:HUS1:RAD9) [Nucleus])
19. HCLK2 [Nucleus] + CLSPN {phosphorylated} [Nucleus] + ATR {phosphorylated, active}:ATRIP [Nucleus] + CHEK1 {phosphorylated, active} [Nucleus] => ATR/ATRIP/CHEK1/CLSPN/HCLK2 (ATRIP:ATR {phosphorylated, active}:HCLK2:CHEK1 {phosphorylated, active}:CLSPN {phosphorylated}) [Nucleus] (association; Arrests cell cycle in S-phase in response to stalled replication fork or ds breaks in DNA:; PMID 15459660, 17384638, 19793801)
20. FANCM [Nucleus] => FANCM {phosphorylated} [Nucleus] (requires G2 phase [Nucleus]; FANCM is phosphorylated by PLK1 and ubiquitinated by beta-TRCP (in the SCF complex) in response to G2/M checkpoint. Phosphorylated FANCM is degraded and FANCONI pathway is inhibited during mitosis.; PMID 19270156, 19686080)
21. PARP1 {phosphorylated} [Nucleus] => PARP1 [Nucleus]
22. PARP1 [Nucleus] => PARP1 {phosphorylated at Ser782, phosphorylated at Ser786, phosphorylated at Ser785} [Nucleus] (catalysed by CDK5 [Nucleus]; Triple phosphorylation by CDK5 inhibits PARP1; PMID 21922195)
23. BRCA1 [Nucleus] + SMC1 {phosphorylated at S957, phosphorylated at S966} [Nucleus] => BRCA1/SMC1 (BRCA1:SMC1 {phosphorylated at S957}) [Nucleus] (association)
24. No DNA replicarion [Nucleus] => DNA replicarion [Nucleus] (inhibited by BRCA1/SMC1 (BRCA1:SMC1 {phosphorylated at S957}) [Nucleus], BRCA1:SMC3 {phosphorylated at S1083} [Nucleus], ATR/ATRIP/CHEK1/PCNA/TIM1 (CHEK1 {phosphorylated, active}:ATR {phosphorylated, active}:TIM1:ATRIP:PCNA {ubiquitinated at K164}:CLSPN {phosphorylated}) [Nucleus]; For role of TIM1*/TIPIN in S-phase checkpoint, stalled replication forks stabilisation and DNA repair during S-phase: Stalled replication forks induce PCNA mono-ubiquitylation and formation of the complex that activated TLS and arrests S-phase:; PMID 17102137, 17116885, 17296725, 19793801, 17582221, 19158510, 18451105)
25. SMC3 {phosphorylated at S1083} [Nucleus] + BRCA1 [Nucleus] => BRCA1:SMC3 {phosphorylated at S1083} [Nucleus] (association)
26. PARP2 {phosphorylated} [Nucleus] => PARP2 [Nucleus]
27. BRCA1 gene [Nucleus] => BRCA1 mRNA [Nucleus] (transcription; catalysed by BRIT1 [Nucleus], E2F1/BRIT1 (E2F1:BRIT1) [Nucleus]; p53 inhibits BRCA1 expression, this is a negative loop as response to the up-regulation and stabilization of p53 by BRCA1: BRIT1*/E2F1 complex activates BRCA1 and CHEK1 transcription during S-phase and G2/M checkpoints:; PMID 10884389, 12496474, 15220350, 18660752)
28. CHEK1 gene [Nucleus] => CHEK1 mRNA [Nucleus] (transcription; catalysed by BRIT1 [Nucleus], E2F1/BRIT1 (E2F1:BRIT1) [Nucleus]; BRIT1*/E2F1 complex activates BRCA1 and CHEK1 transcription during S-phase and G2/M checkpoints:; PMID 15220350, 18660752, 20376879)
29. BRCA1 mRNA [Nucleus] => BRCA1 [Nucleus] (translation)
30. BRCA1 [Nucleus] => BRCA1 {phosphorylated at S308} [Nucleus] (catalysed by AURCA [Nucleus])
31. BRCA1 [Nucleus] => BRCA1 {ubiquitinated} [Nucleus] (HSP90 redirects BRCA1 to degradation, inhibits HR and G2/M chechpoint, increases sensitivity to cross-linking agents; PMID 22869732)
32. CHEK1 mRNA [Nucleus] => CHEK1 [Nucleus] (translation)
33. ATR [Nucleus] => ATR {phosphorylated, active} [Nucleus] (ATR binds stalled fork and phosphorylates CHK1 that activates checkpoint, stops cell cycle; PMID 16332722, 15136767)
34. H2AFX [Nucleus] => H2AFX {phosphorylated at S139} [Nucleus] (catalysed by ATR {phosphorylated, active} [Nucleus]; PMID 9488723, 19772495, 17303408)
35. HCLK2 [Nucleus] + FAAP24 [Nucleus] + FANCM [Nucleus] + ATR {phosphorylated, active} [Nucleus] => ATR/FAAP24*/FANCM/HCLK2 (HCLK2:FAAP24:FANCM:ATR {phosphorylated, active}) [Nucleus] (association; HCLK2*/FANCM/FAAP24/active ATR complex inhibit S-phase:; PMID 19282663, 19622404, 18995830)
36. ATR {phosphorylated, active} [Nucleus] + ATRIP [Nucleus] => ATR {phosphorylated, active}:ATRIP [Nucleus] (association; DNA with O6-methylguanine adducts, MutSalpha and MutLalpha activate ATR/ATRIP and BER pathways performs the repair: Damaged DNA triggers ATR/ATRIP complex activation; PMID 16713580, 18543256)
37. RAD17 [Nucleus] => RAD17 {phosphorylated} [Nucleus] (catalysed by ATR {phosphorylated, active} [Nucleus]; PMID 16885023, 17303408)
38. H2AFX {phosphorylated at S139} [Nucleus] => H2AFX [Nucleus] (catalysed by PP2A [Nucleus]; PMID 16310392)
39. H2AFX {phosphorylated at S139} [Nucleus] => H2AFX {phosphorylated at S139, ubiquitinated} [Nucleus] (catalysed by RNF8:MDC1 {phosphorylated} [Nucleus]; RNF8:MDC1 complex recruit HR-related proteins by this shifting from C_NHEJ to HR:; PMID 18006705, 18001825, 17303408)
40. TOPBP1 [Nucleus] + ATR {phosphorylated, active}:ATRIP [Nucleus] + CLSPN {phosphorylated} [Nucleus] + RAD17 {phosphorylated} [Nucleus] => TOPBP1:ATRIP:ATR {phosphorylated, active}:RAD17 {phosphorylated}:CLSPN {phosphorylated} [Nucleus] (association)
41. ATR {phosphorylated, active}:ATRIP [Nucleus] + CLSPN {phosphorylated} [Nucleus] => RPA3:ATRIP:ATR {phosphorylated, active}:RPA2:RPA1:CLSPN {phosphorylated} [Nucleus] (association)
42. TIM1 [Nucleus] + CLSPN {phosphorylated} [Nucleus] + ATR {phosphorylated, active}:ATRIP [Nucleus] => ATR/ATRIP/CHEK1/PCNA/TIM1 (CHEK1 {phosphorylated, active}:ATR {phosphorylated, active}:TIM1:ATRIP:PCNA {ubiquitinated at K164}:CLSPN {phosphorylated}) [Nucleus] (association)
43. CLSPN [Nucleus] => CLSPN {phosphorylated} [Nucleus] (catalysed by ATR {phosphorylated, active}:ATRIP [Nucleus])
44. PPP5C [Nucleus] + RAD17 [Nucleus] => PP5*/RAD17 (PPP5C:RAD17) [Nucleus] (association)
45. PP5*/RAD17 (PPP5C:RAD17) [Nucleus] => PPP5C [Nucleus] + RAD17 [Nucleus] (dissociation)

Genes: MRE11, RNF8, RAD50, ATR, FANCD2, TELO2, FAAP24, FANCM, DCLRE1B, PCNA, ATRIP, TOPBP1, RAD17, RBBP8, BRCA1, RAD1, HUS1, RFC1, RFC2, RFC3, RFC4, RFC5, RPA3, RPA2, RPA1, RAD9A, RAD9B, PPP5C, CHEK1, TIMELESS, CLSPN, TIPIN, H2AX, ATM, SMC1A, SMC1B, SMC3, E2F1, MCPH1, MDC1, NBN, PRKCD, ABL1, CHEK2, PPP2CA, PPP2CB, PTPA, PPP2R5C, PPP2R5D, PPP2R2B, PPP2R5A, PPP2R2A, PPP2R5E, PPP2R1B, PPP2R1A, PPP2R2C, PPP2R5B, PPP2R3A, PPP2R2D, PPP2R3B, PARP2, PARP1, CDK5

Outcomes and processes: No DNA replicarion, DNA replicarion, G2 phase, S phase